NOAZFP (zinc finger protein 330)
Signalling relations curated in SPIKE. Organism: Homo sapiens.

- Interacts with: ZNF408 (Y2H) [PMID 17145710]